Reaction: raffinose + verbascose = 2 stachyose
Mass and charge balanced.
Compounds:
- raffinose (MNXM1108339; chebi:16634), C18H32O16, charge 0, SMILES OC[C@H]1O[C@H](OC[C@H]2O[C@H](O[C@]3(CO)O[C@H](CO)[C@@H](O)[C@@H]3O)[C@H](O)[C@@H](O)[C@@H]2O)[C@H](O)[C@@H](O)[C@H]1O
- verbascose (MNXM7880; chebi:28586), C30H52O26, charge 0, SMILES OC[C@H]1O[C@H](OC[C@H]2O[C@H](OC[C@H]3O[C@H](OC[C@H]4O[C@H](O[C@]5(CO)O[C@H](CO)[C@@H](O)[C@@H]5O)[C@H](O)[C@@H](O)[C@@H]4O)[C@H](O)[C@@H](O)[C@H]3O)[C@H](O)[C@@H](O)[C@H]2O)[C@H](O)[C@@H](O)[C@H]1O
- stachyose (MNXM729340; chebi:17164), C24H42O21, charge 0, SMILES OC[C@H]1O[C@H](OC[C@H]2O[C@H](OC[C@H]3O[C@H](O[C@]4(CO)O[C@H](CO)[C@@H](O)[C@@H]4O)[C@H](O)[C@@H](O)[C@@H]3O)[C@H](O)[C@@H](O)[C@H]2O)[C@H](O)[C@@H](O)[C@H]1O

The same reaction in each source database:
- MetaCyc: 2 stachyose => verbascose + raffinose
- ModelSEED: 2 Stachyose = Melitose + Verbascose

Names: RXN-8286.c; RXN-8286; rxn1325_r; rxn1325_v; rxn1325_m
EC numbers: 2.4.1; 2.4.1.-
Source identifiers: MetaCyc RXN-8286, ModelSEED rxn24752, ModelSEED rxn31858, ModelSEED rxn31861, ModelSEED rxn31925
MetaNetX MNXR122224
